# IMPDH1
Type: protein
Organism: Homo sapiens
Identifier: P20839
Protein name: Inosine-5'-monophosphate dehydrogenase 1

Curated causal relations that act on it:
MYC (Myc proto-oncogene protein) increases the expression of IMPDH1 by transcriptional regulation.
  Evidence (PMID 18628958; Homo sapiens, P493-6 cell): Here, we report that the majority of genes in human purine and pyrimidine biosynthesis pathway were induced and directly bound by c-Myc in the P493-6 human Burkitt's lymphoma model cell line. The mRNA levels of IMPDH1 and IMPDH2, the rate-limiting enzyme in purine de novo synthesis, increased with MYC induction both in vitro and in vivo.